MNXR195782: malonyl-CoA:flavone-7-O-beta-D-glucoside 6''-O-malonyltransferase

Reaction: malonyl-CoA (MNXM1106093) + apiin (MNXM1371936) + H(+) (MNXM1) = CoA (MNXM727276) + malonylapiin (MNXM8855)
Mass and charge balanced.
Compounds:
- malonyl-CoA (MNXM1106093; chebi:57384), C24H33N7O19P3S, charge -5, SMILES CC(C)(COP(=O)([O-])OP(=O)([O-])OC[C@H]1O[C@@H](N2C=NC3=C2N=CN=C3N)[C@H](O)[C@@H]1OP(=O)([O-])[O-])[C@@H](O)C(=O)NCCC(=O)NCCSC(=O)CC(=O)[O-]
- apiin (MNXM1371936; chebi:15932), C26H28O14, charge 0, SMILES O=C1C=C(C2=CC=C(O)C=C2)OC2=CC(O[C@@H]3O[C@H](CO)[C@@H](O)[C@H](O)[C@H]3O[C@@H]3OC[C@](O)(CO)[C@H]3O)=CC(O)=C12
- H(+) (MNXM1; mnx:PROTON), H, charge 1, SMILES [H+]
- CoA (MNXM727276; chebi:57287), C21H32N7O16P3S, charge -4, SMILES CC(C)(COP(=O)([O-])OP(=O)([O-])OC[C@H]1O[C@@H](N2C=NC3=C2N=CN=C3N)[C@H](O)[C@@H]1OP(=O)([O-])[O-])[C@@H](O)C(=O)NCCC(=O)NCCS
- malonylapiin (MNXM8855; chebi:6664), C29H30O17, charge 0, SMILES O=C(O)CC(=O)OC[C@H]1O[C@@H](OC2=CC3=C(C(=O)C=C(C4=CC=C(O)C=C4)O3)C(O)=C2)[C@H](O[C@@H]2OC[C@](O)(CO)[C@H]2O)[C@@H](O)[C@@H]1O
EC numbers: 2.3.1.115 (isoflavone-7-O-beta-glucoside 6''-O-malonyltransferase)

The same reaction in each source database:
- KEGG R04618 (malonyl-CoA:flavone-7-O-beta-D-glucoside 6''-O-malonyltransferase): Malonyl-CoA + Apigenin 7-O-[beta-D-apiosyl-(1->2)-beta-D-glucoside] <=> CoA + Malonylapiin
